Organism: Methanococcus maripaludis (strain C6 / ATCC BAA-1332)

Member: Diphthine synthase, gene dphB (MmarC6_0305), UniProt A9A6D8, EC 2.1.1.98
  2-[(3S)-amino-3-carboxypropyl]-L-histidyl-[translation elongation factor 2] + 3 S-adenosyl-L-methionine = diphthine-[translation elongation factor 2] + 3 S-adenosyl-L-homocysteine + 3 H(+) [RHEA:36415]
  Evidence for the pathway: by sequence model

Pathway: peptidyl-diphthamide biosynthesis (protein modification) in Methanococcus maripaludis (strain C6 / ATCC BAA-1332).
